MNXR172494: reaction in the MetaNetX namespace

Reaction: KPR-NADPH-(R)-Pantoate complex = KPR-NADPH complex + (R)-pantoate
Not balanced or not checked.

The same reaction in each source database:
- SABIO-RK 14658: (R)-Pantoate + KPR-NADPH complex = KPR-NADPH-(R)-Pantoate complex
